Relations between molecules in a Homo sapiens pathway from INOH.
These relations were computed from reaction records, so a cited paper may support only one of the underlying steps. Where INOH names a whole class, such as kinases, every member is listed, tested or not.

- JAK1 changes the state of CSF3R [PMID 7512720, 9226159, 15541651, 17363902, 19453968]; IFNAR1 [PMID 7526154, 8605876, 9287210, 12040185, 15541651, 15561601]; IFNGR1 [PMID 7514165, 9143700, 12040185, 14525967, 14550502, 15541651 and 1 more]; IL10RA [PMID 7543512, 7544437, 8910398, 10433356, 12626585, 15541651 and 1 more]; IL2RB [PMID 8700888, 9793823, 11356007, 11750878, 15541651, 16868550]; IL6ST [PMID 9351438, 10857556, 11983158, 12734330, 12773095, 14764690 and 2 more]; IL7R [PMID 7719938, 8552611, 10367898, 12010786, 15226449, 15541651 and 3 more]; STAT1 [PMID 1281555, 7510216, 7512451, 7514165, 7521688, 7537214 and 183 more]; STAT2 [PMID 9153303, 12039028, 12040185, 14550502, 15166220, 18830264]; STAT3 [PMID 7510216, 7512451, 7521688, 7528668, 7537214, 7544001 and 67 more]; STAT4 [PMID 9153303, 9890938, 12039028, 15166220, 18830264, 24058793]; STAT5A [PMID 7479881, 7489741, 7521688, 7543676, 7568001, 7719937 and 164 more]; STAT5B [PMID 7479881, 7489741, 7521688, 7543676, 7568001, 7719937 and 36 more]; STAT6 [PMID 7544011, 7574495, 7760829, 8085155, 8602264, 8609418 and 16 more].
- JAK2 changes the state of CSF2RB [PMID 9162089, 9794243, 10881331, 14564341, 15541651, 17227823]; CSF3R [PMID 15541651, 17363902, 19453968]; EPOR [PMID 1375226, 15541651, 15752978, 22509308]; GHR [PMID 3349036, 7535764, 7545168, 7691587, 8063815, 8343952 and 9 more]; IFNGR1 [PMID 7514165, 9143700, 12040185, 14525967, 14550502, 15541651 and 1 more]; IL12RB2 [PMID 10415122, 12805384, 12948519, 15541651, 15722191]; IL2RG, IL4R [PMID 8124718, 8624803, 11714803, 15541651, 23124025]; IL6ST [PMID 7812050, 9278309, 9351438, 10857556, 11983158, 12734330 and 4 more]; LEPR [PMID 9020115, 9092791, 9405487, 9600917, 10449753, 15541651]; STAT1 [PMID 1281555, 7510216, 7512451, 7514165, 7521688, 7537214 and 187 more]; STAT3 [PMID 7510216, 7512451, 7521688, 7574495, 7722452, 8140422 and 466 more]; STAT4 [PMID 7638186, 7722452, 9153303, 9890938, 10415122, 11114383 and 16 more]; STAT5A [PMID 7521688, 7537213, 7608147, 7720707, 7744007, 8197455 and 182 more]; STAT5B [PMID 7521688, 7537213, 7608147, 7720707, 7744007, 8197455 and 51 more]; STAT6 [PMID 7544011, 7574495, 7760829, 8085155, 8602264, 8609418 and 9 more].
- JAK3 changes the state of IL2RB [PMID 8700888, 9793823, 11356007, 11750878, 15541651, 16868550]; IL2RG [PMID 8124718, 8624803, 11714803, 15541651, 23124025]; IL4R [PMID 8124718, 8624803, 11714803, 12791978, 15464449, 15541651 and 1 more]; IL7R [PMID 7719938, 8552611, 10367898, 12010786, 15226449, 15541651 and 3 more]; STAT3 [PMID 7528668, 7544001, 7568001, 7574495, 7719937, 7719938 and 12 more]; STAT5A [PMID 7479881, 7489741, 7543676, 7568001, 7719937, 7719938 and 156 more]; STAT5B [PMID 7479881, 7489741, 7543676, 7568001, 7719937, 7719938 and 26 more]; STAT6 [PMID 7544011, 7574495, 7760829, 8085155, 8602264, 8609418 and 12 more].
- TYK2 changes the state of CSF3R [PMID 15541651, 17363902, 19453968]; IFNAR1 [PMID 7526154, 8605876, 9121453, 9287210, 12040185, 12220192 and 4 more]; IL10RA [PMID 7543512, 7544437, 8910398, 10433356, 12626585, 15541651 and 1 more]; IL12RB2 [PMID 10415122, 12805384, 12948519, 15541651, 15722191]; IL6ST [PMID 11983158, 12734330, 14764690, 15541651, 18389480]; STAT1 [PMID 7510216, 7512451, 7521688, 8140422, 8197134, 8232552 and 170 more]; STAT2 [PMID 9153303, 12039028, 12040185, 14550502, 15166220, 18830264]; STAT3 [PMID 7510216, 7512451, 7521688, 7722452, 8140422, 8626374 and 50 more]; STAT4 [PMID 7638186, 7722452, 9153303, 9890938, 10415122, 11114383 and 14 more]; STAT5A [PMID 7521688, 8977235, 9153303, 9226159, 9454765, 9864153 and 8 more]; STAT5B [PMID 7521688, 8977235, 9153303, 9226159, 9864153, 12039028 and 4 more]; STAT6 [PMID 9153303, 9531298, 12039028, 12704343, 16540365, 18502398 and 1 more].
- JAK1 controls phosphorylation of CNTFR, CSF2RA, CSF2RB, CSF3R, CXCR1, CXCR2, EPOR, GHR, IL10RB, IL12RB1, IL12RB2, IL13RA1, IL13RA2, IL15RA, IL17RA, IL18R1, IL1R1, IL1R2, IL1RAP, IL2RA, IL2RG, IL3RA, IL5RA, IL6R, IL9R, LEPR, LIFR, MPL, OSMR, PRLR [PMID 15541651]; IFNAR1, IFNAR2 [PMID 9287210, 12040185, 15541651, 15561601]; IFNGR1, IFNGR2 [PMID 12040185, 14550502, 15541651]; IL10RA [PMID 10433356, 12626585, 15541651]; IL2RB [PMID 8700888, 11750878, 15541651, 16868550]; IL4R [PMID 8804422, 9181473, 10856136, 12704343, 12791978, 15464449 and 3 more]; IL6ST [PMID 9351438, 10857556, 12773095, 15541651]; IL7R [PMID 15541651, 16303314]; STAT1 [PMID 1281555, 7510216, 7514165, 7537214, 7544001, 7690989 and 154 more]; STAT2 [PMID 9153303, 12039028, 12040185, 14550502]; STAT3 [PMID 7528668, 7537214, 7544001, 7568001, 7678052, 7719937 and 27 more]; STAT4 [PMID 9153303, 12039028]; STAT5A [PMID 7479881, 7489741, 7543676, 7568001, 7719937, 7719938 and 147 more]; STAT5B [PMID 7479881, 7489741, 7543676, 7568001, 7719937, 7719938 and 18 more]; STAT6 [PMID 7544011, 7760829, 8085155, 8602264, 8609418, 9045682 and 12 more].
- JAK2 controls phosphorylation of CNTFR, CSF2RA, CSF3R, CXCR1, CXCR2, IFNAR1, IFNAR2, IL10RA, IL10RB, IL12RB1, IL13RA1, IL13RA2, IL15RA, IL17RA, IL18R1, IL1R1, IL1R2, IL1RAP, IL2RA, IL2RB, IL2RG, IL3RA, IL4R, IL5RA, IL6R, IL7R, IL9R, LIFR, OSMR [PMID 15541651]; CSF2RB [PMID 9794243, 10881331, 14564341, 15541651, 17227823]; EPOR [PMID 15541651, 15752978]; GHR [PMID 15125881, 15541651, 16112592]; IFNGR1, IFNGR2 [PMID 12040185, 14550502, 15541651]; IL12RB2 [PMID 12805384, 12948519, 15541651, 15722191]; IL6ST [PMID 7812050, 9278309, 9351438, 10857556, 12773095, 15541651]; LEPR [PMID 9405487, 10449753, 15541651]; MPL [PMID 11750880, 15541651, 16322778]; PRLR [PMID 8188682, 9202403, 9212064, 15082796, 15541651, 16278670 and 2 more]; STAT1 [PMID 1281555, 7514165, 7537214, 7690989, 8156998, 8164674 and 158 more]; STAT2 [PMID 9153303, 10506573, 11369622, 12039028]; STAT3 [PMID 7722452, 8626374, 8631962, 8782827, 9038232, 9153303 and 435 more]; STAT4 [PMID 7638186, 7722452, 9153303, 9890938, 10415122, 11114383 and 10 more]; STAT5A [PMID 7537213, 7720707, 8671609, 8977232, 9153303, 9389692 and 147 more]; STAT5B [PMID 7537213, 7720707, 8671609, 8977232, 9153303, 9389692 and 15 more]; STAT6 [PMID 7544011, 7760829, 8085155, 8602264, 8609418, 9153303 and 5 more].
- JAK3 controls phosphorylation of CNTFR, CSF2RA, CSF2RB, CSF3R, CXCR1, CXCR2, EPOR, GHR, IFNAR1, IFNAR2, IFNGR1, IFNGR2, IL10RA, IL10RB, IL12RB1, IL12RB2, IL13RA1, IL13RA2, IL15RA, IL17RA, IL18R1, IL1R1, IL1R2, IL1RAP, IL2RA, IL2RG, IL3RA, IL5RA, IL6R, IL6ST, IL9R, LEPR, LIFR, MPL, OSMR, PRLR [PMID 15541651]; IL2RB [PMID 8700888, 11750878, 15541651, 16868550]; IL4R [PMID 12791978, 15464449, 15541651]; IL7R [PMID 15541651, 16303314]; STAT1 [PMID 7544001, 7719937, 8197134, 9153303, 9724754, 10542198 and 135 more]; STAT2, STAT4 [PMID 9153303, 12039028]; STAT3 [PMID 7528668, 7544001, 7568001, 7719937, 7719938, 9153303 and 5 more]; STAT5A [PMID 7479881, 7543676, 7568001, 7719937, 7719938, 7777534 and 146 more]; STAT5B [PMID 7479881, 7543676, 7568001, 7719937, 7719938, 7777534 and 15 more]; STAT6 [PMID 7544011, 7760829, 8085155, 8602264, 8609418, 9153303 and 8 more].
- TYK2 controls phosphorylation of CNTFR, CSF2RA, CSF2RB, CSF3R, CXCR1, CXCR2, EPOR, GHR, IFNGR1, IFNGR2, IL10RB, IL12RB1, IL13RA1, IL13RA2, IL15RA, IL17RA, IL18R1, IL1R1, IL1R2, IL1RAP, IL2RA, IL2RB, IL2RG, IL3RA, IL5RA, IL6R, IL6ST, IL7R, IL9R, LEPR, LIFR, MPL, OSMR, PRLR [PMID 15541651]; IFNAR1 [PMID 8605876, 9121453, 9287210, 12040185, 12220192, 15541651 and 3 more]; IFNAR2 [PMID 9287210, 12040185, 15541651, 15561601]; IL10RA [PMID 10433356, 12626585, 15541651]; IL12RB2 [PMID 12805384, 12948519, 15541651, 15722191]; IL4R [PMID 12704343, 15541651, 16540365, 18502398]; STAT1 [PMID 7510216, 8197134, 9153303, 9454765, 9724754, 10201984 and 147 more]; STAT2 [PMID 9153303, 12039028, 12040185, 14550502]; STAT3 [PMID 7722452, 8782827, 9038232, 9153303, 10201984, 10433356 and 22 more]; STAT4 [PMID 7638186, 7722452, 9153303, 9890938, 10415122, 11114383 and 10 more]; STAT5A [PMID 9153303, 9454765, 12023369, 12039028, 14657353, 18653779]; STAT5B [PMID 9153303, 12039028]; STAT6 [PMID 9153303, 12039028, 12704343, 16540365, 18502398].
- Found in complexes with one another: CNTFR, CSF2RA, CSF2RB, CSF3R, CXCR1, CXCR2, EPOR, GHR, IFNAR1, IFNAR2, IFNGR1, IFNGR2, IL10RA, IL10RB, IL12RB1, IL12RB2, IL13RA1, IL13RA2, IL15RA, IL17RA, IL18R1, IL1R1, IL1R2, IL1RAP, IL2RA, IL2RB, IL2RG, IL3RA, IL4R, IL5RA, IL6R, IL6ST, IL7R, IL9R, JAK1, JAK2, JAK3, LEPR, LIFR, MPL, OSMR, PRLR, STAT1, STAT2, STAT3, STAT4, STAT5A, STAT5B, STAT6, TYK2 [PMID 1554639, 1674604, 2303462, 7527811, 7638186, 7722452 and 54 more].
- Found in complexes with one another: CD40LG, CNTFR, CSF2RA, CSF2RB, CSF3R, CXCR1, CXCR2, EPOR, GHR, IFNAR1, IFNAR2, IFNGR1, IFNGR2, IL10RA, IL10RB, IL12RB1, IL12RB2, IL13RA1, IL13RA2, IL15RA, IL17RA, IL18R1, IL1R1, IL1R2, IL1RAP, IL2RA, IL2RB, IL2RG, IL3RA, IL4R, IL5RA, IL6R, IL6ST, IL7R, IL9R, JAK1, JAK2, JAK3, LEPR, LIFR, MPL, OSMR, PRLR, TYK2 [PMID 14734786, 15561601].
- Found in complexes with one another: CNTFR, CSF2, CSF2RA, CSF2RB, CSF3R, CXCR1, CXCR2, EPOR, GHR, IFNAR1, IFNAR2, IFNGR1, IFNGR2, IL10RA, IL10RB, IL12RB1, IL12RB2, IL13RA1, IL13RA2, IL15RA, IL17RA, IL18R1, IL1R1, IL1R2, IL1RAP, IL2RA, IL2RB, IL2RG, IL3RA, IL4R, IL5RA, IL6R, IL6ST, IL7R, IL9R, JAK1, JAK2, JAK3, LEPR, LIFR, MPL, OSMR, PRLR, TYK2 [PMID 9516124, 12393492, 14681455, 14734786, 15561601, 18692472 and 2 more].
- Found in complexes with one another: CNTFR, CSF2RA, CSF2RB, CSF3, CSF3R, CXCR1, CXCR2, EPOR, GHR, IFNAR1, IFNAR2, IFNGR1, IFNGR2, IL10RA, IL10RB, IL12RB1, IL12RB2, IL13RA1, IL13RA2, IL15RA, IL17RA, IL18R1, IL1R1, IL1R2, IL1RAP, IL2RA, IL2RB, IL2RG, IL3RA, IL4R, IL5RA, IL6R, IL6ST, IL7R, IL9R, JAK1, JAK2, JAK3, LEPR, LIFR, MPL, OSMR, PRLR, TYK2 [PMID 14734786, 15561601].
- Found in complexes with one another: CNTFR, CSF2RA, CSF2RB, CSF3R, CXCL8, CXCR1, CXCR2, EPOR, GHR, IFNAR1, IFNAR2, IFNGR1, IFNGR2, IL10RA, IL10RB, IL12RB1, IL12RB2, IL13RA1, IL13RA2, IL15RA, IL17RA, IL18R1, IL1R1, IL1R2, IL1RAP, IL2RA, IL2RB, IL2RG, IL3RA, IL4R, IL5RA, IL6R, IL6ST, IL7R, IL9R, JAK1, JAK2, JAK3, LEPR, LIFR, MPL, OSMR, PRLR, TYK2 [PMID 14734786, 15561601].
- Found in complexes with one another: CNTFR, CSF2RA, CSF2RB, CSF3R, CXCR1, CXCR2, EPO, EPOR, GHR, IFNAR1, IFNAR2, IFNGR1, IFNGR2, IL10RA, IL10RB, IL12RB1, IL12RB2, IL13RA1, IL13RA2, IL15RA, IL17RA, IL18R1, IL1R1, IL1R2, IL1RAP, IL2RA, IL2RB, IL2RG, IL3RA, IL4R, IL5RA, IL6R, IL6ST, IL7R, IL9R, JAK1, JAK2, JAK3, LEPR, LIFR, MPL, OSMR, PRLR, TYK2 [PMID 9774108, 14734786, 15561601, 15752978].
- Found in complexes with one another: CNTFR, CSF2RA, CSF2RB, CSF3R, CXCR1, CXCR2, EPOR, FASLG, GHR, IFNAR1, IFNAR2, IFNGR1, IFNGR2, IL10RA, IL10RB, IL12RB1, IL12RB2, IL13RA1, IL13RA2, IL15RA, IL17RA, IL18R1, IL1R1, IL1R2, IL1RAP, IL2RA, IL2RB, IL2RG, IL3RA, IL4R, IL5RA, IL6R, IL6ST, IL7R, IL9R, JAK1, JAK2, JAK3, LEPR, LIFR, MPL, OSMR, PRLR, TYK2 [PMID 14734786, 15561601].
- Found in complexes with one another: CNTFR, CSF2RA, CSF2RB, CSF3R, CXCR1, CXCR2, EPOR, GHR, IFNA1, IFNAR1, IFNAR2, IFNGR1, IFNGR2, IL10RA, IL10RB, IL12RB1, IL12RB2, IL13RA1, IL13RA2, IL15RA, IL17RA, IL18R1, IL1R1, IL1R2, IL1RAP, IL2RA, IL2RB, IL2RG, IL3RA, IL4R, IL5RA, IL6R, IL6ST, IL7R, IL9R, JAK1, JAK2, JAK3, LEPR, LIFR, MPL, OSMR, PRLR, TYK2 [PMID 12040185, 14681455, 14734786, 15561601, 23046138, 30936491].
- Found in complexes with one another: CNTFR, CSF2RA, CSF2RB, CSF3R, CXCR1, CXCR2, EPOR, GHR, IFNA10, IFNAR1, IFNAR2, IFNGR1, IFNGR2, IL10RA, IL10RB, IL12RB1, IL12RB2, IL13RA1, IL13RA2, IL15RA, IL17RA, IL18R1, IL1R1, IL1R2, IL1RAP, IL2RA, IL2RB, IL2RG, IL3RA, IL4R, IL5RA, IL6R, IL6ST, IL7R, IL9R, JAK1, JAK2, JAK3, LEPR, LIFR, MPL, OSMR, PRLR, TYK2 [PMID 12040185, 14681455, 14734786, 15561601, 23046138, 30936491].
- Found in complexes with one another: CNTFR, CSF2RA, CSF2RB, CSF3R, CXCR1, CXCR2, EPOR, GHR, IFNA13, IFNAR1, IFNAR2, IFNGR1, IFNGR2, IL10RA, IL10RB, IL12RB1, IL12RB2, IL13RA1, IL13RA2, IL15RA, IL17RA, IL18R1, IL1R1, IL1R2, IL1RAP, IL2RA, IL2RB, IL2RG, IL3RA, IL4R, IL5RA, IL6R, IL6ST, IL7R, IL9R, JAK1, JAK2, JAK3, LEPR, LIFR, MPL, OSMR, PRLR, TYK2 [PMID 12040185, 14681455, 14734786, 15561601, 23046138, 30936491].
- Found in complexes with one another: CNTFR, CSF2RA, CSF2RB, CSF3R, CXCR1, CXCR2, EPOR, GHR, IFNA14, IFNAR1, IFNAR2, IFNGR1, IFNGR2, IL10RA, IL10RB, IL12RB1, IL12RB2, IL13RA1, IL13RA2, IL15RA, IL17RA, IL18R1, IL1R1, IL1R2, IL1RAP, IL2RA, IL2RB, IL2RG, IL3RA, IL4R, IL5RA, IL6R, IL6ST, IL7R, IL9R, JAK1, JAK2, JAK3, LEPR, LIFR, MPL, OSMR, PRLR, TYK2 [PMID 12040185, 14681455, 14734786, 15561601, 23046138, 30936491].
- Found in complexes with one another: CNTFR, CSF2RA, CSF2RB, CSF3R, CXCR1, CXCR2, EPOR, GHR, IFNA16, IFNAR1, IFNAR2, IFNGR1, IFNGR2, IL10RA, IL10RB, IL12RB1, IL12RB2, IL13RA1, IL13RA2, IL15RA, IL17RA, IL18R1, IL1R1, IL1R2, IL1RAP, IL2RA, IL2RB, IL2RG, IL3RA, IL4R, IL5RA, IL6R, IL6ST, IL7R, IL9R, JAK1, JAK2, JAK3, LEPR, LIFR, MPL, OSMR, PRLR, TYK2 [PMID 12040185, 14681455, 14734786, 15561601, 23046138, 30936491].
- Found in complexes with one another: CNTFR, CSF2RA, CSF2RB, CSF3R, CXCR1, CXCR2, EPOR, GHR, IFNA17, IFNAR1, IFNAR2, IFNGR1, IFNGR2, IL10RA, IL10RB, IL12RB1, IL12RB2, IL13RA1, IL13RA2, IL15RA, IL17RA, IL18R1, IL1R1, IL1R2, IL1RAP, IL2RA, IL2RB, IL2RG, IL3RA, IL4R, IL5RA, IL6R, IL6ST, IL7R, IL9R, JAK1, JAK2, JAK3, LEPR, LIFR, MPL, OSMR, PRLR, TYK2 [PMID 12040185, 14681455, 14734786, 15561601, 23046138, 30936491].
- Found in complexes with one another: CNTFR, CSF2RA, CSF2RB, CSF3R, CXCR1, CXCR2, EPOR, GHR, IFNA2, IFNAR1, IFNAR2, IFNGR1, IFNGR2, IL10RA, IL10RB, IL12RB1, IL12RB2, IL13RA1, IL13RA2, IL15RA, IL17RA, IL18R1, IL1R1, IL1R2, IL1RAP, IL2RA, IL2RB, IL2RG, IL3RA, IL4R, IL5RA, IL6R, IL6ST, IL7R, IL9R, JAK1, JAK2, JAK3, LEPR, LIFR, MPL, OSMR, PRLR, TYK2 [PMID 12040185, 14681455, 14734786, 15561601, 21854986, 23046138 and 1 more].
- Found in complexes with one another: CNTFR, CSF2RA, CSF2RB, CSF3R, CXCR1, CXCR2, EPOR, GHR, IFNA21, IFNAR1, IFNAR2, IFNGR1, IFNGR2, IL10RA, IL10RB, IL12RB1, IL12RB2, IL13RA1, IL13RA2, IL15RA, IL17RA, IL18R1, IL1R1, IL1R2, IL1RAP, IL2RA, IL2RB, IL2RG, IL3RA, IL4R, IL5RA, IL6R, IL6ST, IL7R, IL9R, JAK1, JAK2, JAK3, LEPR, LIFR, MPL, OSMR, PRLR, TYK2 [PMID 12040185, 14681455, 14734786, 15561601, 23046138, 30936491].
- Found in complexes with one another: CNTFR, CSF2RA, CSF2RB, CSF3R, CXCR1, CXCR2, EPOR, GHR, IFNA4, IFNAR1, IFNAR2, IFNGR1, IFNGR2, IL10RA, IL10RB, IL12RB1, IL12RB2, IL13RA1, IL13RA2, IL15RA, IL17RA, IL18R1, IL1R1, IL1R2, IL1RAP, IL2RA, IL2RB, IL2RG, IL3RA, IL4R, IL5RA, IL6R, IL6ST, IL7R, IL9R, JAK1, JAK2, JAK3, LEPR, LIFR, MPL, OSMR, PRLR, TYK2 [PMID 12040185, 14681455, 14734786, 15561601, 23046138, 30936491].
- Found in complexes with one another: CNTFR, CSF2RA, CSF2RB, CSF3R, CXCR1, CXCR2, EPOR, GHR, IFNA5, IFNAR1, IFNAR2, IFNGR1, IFNGR2, IL10RA, IL10RB, IL12RB1, IL12RB2, IL13RA1, IL13RA2, IL15RA, IL17RA, IL18R1, IL1R1, IL1R2, IL1RAP, IL2RA, IL2RB, IL2RG, IL3RA, IL4R, IL5RA, IL6R, IL6ST, IL7R, IL9R, JAK1, JAK2, JAK3, LEPR, LIFR, MPL, OSMR, PRLR, TYK2 [PMID 12040185, 14681455, 14734786, 15561601, 23046138, 30936491].
- Found in complexes with one another: CNTFR, CSF2RA, CSF2RB, CSF3R, CXCR1, CXCR2, EPOR, GHR, IFNA6, IFNAR1, IFNAR2, IFNGR1, IFNGR2, IL10RA, IL10RB, IL12RB1, IL12RB2, IL13RA1, IL13RA2, IL15RA, IL17RA, IL18R1, IL1R1, IL1R2, IL1RAP, IL2RA, IL2RB, IL2RG, IL3RA, IL4R, IL5RA, IL6R, IL6ST, IL7R, IL9R, JAK1, JAK2, JAK3, LEPR, LIFR, MPL, OSMR, PRLR, TYK2 [PMID 12040185, 14681455, 14734786, 15561601, 23046138, 30936491].
- Found in complexes with one another: CNTFR, CSF2RA, CSF2RB, CSF3R, CXCR1, CXCR2, EPOR, GHR, IFNA7, IFNAR1, IFNAR2, IFNGR1, IFNGR2, IL10RA, IL10RB, IL12RB1, IL12RB2, IL13RA1, IL13RA2, IL15RA, IL17RA, IL18R1, IL1R1, IL1R2, IL1RAP, IL2RA, IL2RB, IL2RG, IL3RA, IL4R, IL5RA, IL6R, IL6ST, IL7R, IL9R, JAK1, JAK2, JAK3, LEPR, LIFR, MPL, OSMR, PRLR, TYK2 [PMID 12040185, 14681455, 14734786, 15561601, 23046138, 30936491].
- Found in complexes with one another: CNTFR, CSF2RA, CSF2RB, CSF3R, CXCR1, CXCR2, EPOR, GHR, IFNA8, IFNAR1, IFNAR2, IFNGR1, IFNGR2, IL10RA, IL10RB, IL12RB1, IL12RB2, IL13RA1, IL13RA2, IL15RA, IL17RA, IL18R1, IL1R1, IL1R2, IL1RAP, IL2RA, IL2RB, IL2RG, IL3RA, IL4R, IL5RA, IL6R, IL6ST, IL7R, IL9R, JAK1, JAK2, JAK3, LEPR, LIFR, MPL, OSMR, PRLR, TYK2 [PMID 12040185, 14681455, 14734786, 15561601, 23046138, 30936491].
- Found in complexes with one another: CNTFR, CSF2RA, CSF2RB, CSF3R, CXCR1, CXCR2, EPOR, GHR, IFNAR1, IFNAR2, IFNB1, IFNGR1, IFNGR2, IL10RA, IL10RB, IL12RB1, IL12RB2, IL13RA1, IL13RA2, IL15RA, IL17RA, IL18R1, IL1R1, IL1R2, IL1RAP, IL2RA, IL2RB, IL2RG, IL3RA, IL4R, IL5RA, IL6R, IL6ST, IL7R, IL9R, JAK1, JAK2, JAK3, LEPR, LIFR, MPL, OSMR, PRLR, TYK2 [PMID 10049744, 10493588, 14681455, 14734786, 15561601, 23046138 and 1 more].
- Found in complexes with one another: CNTFR, CSF2RA, CSF2RB, CSF3R, CXCR1, CXCR2, EPOR, GHR, IFNAR1, IFNAR2, IFNG, IFNGR1, IFNGR2, IL10RA, IL10RB, IL12RB1, IL12RB2, IL13RA1, IL13RA2, IL15RA, IL17RA, IL18R1, IL1R1, IL1R2, IL1RAP, IL2RA, IL2RB, IL2RG, IL3RA, IL4R, IL5RA, IL6R, IL6ST, IL7R, IL9R, JAK1, JAK2, JAK3, LEPR, LIFR, MPL, OSMR, PRLR, TYK2 [PMID 12040185, 14734786, 15561601].
- Found in complexes with one another: CNTFR, CSF2RA, CSF2RB, CSF3R, CXCR1, CXCR2, EPOR, GHR, IFNAR1, IFNAR2, IFNGR1, IFNGR2, IFNW1, IL10RA, IL10RB, IL12RB1, IL12RB2, IL13RA1, IL13RA2, IL15RA, IL17RA, IL18R1, IL1R1, IL1R2, IL1RAP, IL2RA, IL2RB, IL2RG, IL3RA, IL4R, IL5RA, IL6R, IL6ST, IL7R, IL9R, JAK1, JAK2, JAK3, LEPR, LIFR, MPL, OSMR, PRLR, TYK2 [PMID 14681455, 14734786, 15561601, 21854986, 23046138, 30936491].
- Found in complexes with one another: CNTFR, CSF2RA, CSF2RB, CSF3R, CXCR1, CXCR2, EPOR, GHR, IFNAR1, IFNAR2, IFNGR1, IFNGR2, IL10, IL10RA, IL10RB, IL12RB1, IL12RB2, IL13RA1, IL13RA2, IL15RA, IL17RA, IL18R1, IL1R1, IL1R2, IL1RAP, IL2RA, IL2RB, IL2RG, IL3RA, IL4R, IL5RA, IL6R, IL6ST, IL7R, IL9R, JAK1, JAK2, JAK3, LEPR, LIFR, MPL, OSMR, PRLR, TYK2 [PMID 8407942, 10851054, 14734786, 15561601].
- Found in complexes with one another: CNTFR, CSF2RA, CSF2RB, CSF3R, CXCR1, CXCR2, EPOR, GHR, IFNAR1, IFNAR2, IFNGR1, IFNGR2, IL10RA, IL10RB, IL11, IL12RB1, IL12RB2, IL13RA1, IL13RA2, IL15RA, IL17RA, IL18R1, IL1R1, IL1R2, IL1RAP, IL2RA, IL2RB, IL2RG, IL3RA, IL4R, IL5RA, IL6R, IL6ST, IL7R, IL9R, JAK1, JAK2, JAK3, LEPR, LIFR, MPL, OSMR, PRLR, TYK2 [PMID 14734786, 15561601].
- Found in complexes with one another: CNTFR, CSF2RA, CSF2RB, CSF3R, CXCR1, CXCR2, EPOR, GHR, IFNAR1, IFNAR2, IFNGR1, IFNGR2, IL10RA, IL10RB, IL12A, IL12RB1, IL12RB2, IL13RA1, IL13RA2, IL15RA, IL17RA, IL18R1, IL1R1, IL1R2, IL1RAP, IL2RA, IL2RB, IL2RG, IL3RA, IL4R, IL5RA, IL6R, IL6ST, IL7R, IL9R, JAK1, JAK2, JAK3, LEPR, LIFR, MPL, OSMR, PRLR, TYK2 [PMID 9498755, 12948519, 14734786, 15561601].
- Found in complexes with one another: CNTFR, CSF2RA, CSF2RB, CSF3R, CXCR1, CXCR2, EPOR, GHR, IFNAR1, IFNAR2, IFNGR1, IFNGR2, IL10RA, IL10RB, IL12B, IL12RB1, IL12RB2, IL13RA1, IL13RA2, IL15RA, IL17RA, IL18R1, IL1R1, IL1R2, IL1RAP, IL2RA, IL2RB, IL2RG, IL3RA, IL4R, IL5RA, IL6R, IL6ST, IL7R, IL9R, JAK1, JAK2, JAK3, LEPR, LIFR, MPL, OSMR, PRLR, TYK2 [PMID 7527811, 9498755, 12948519, 14734786, 15546391, 15561601].
- Found in complexes with one another: CNTFR, CSF2RA, CSF2RB, CSF3R, CXCR1, CXCR2, EPOR, GHR, IFNAR1, IFNAR2, IFNGR1, IFNGR2, IL10RA, IL10RB, IL12RB1, IL12RB2, IL13, IL13RA1, IL13RA2, IL15RA, IL17RA, IL18R1, IL1R1, IL1R2, IL1RAP, IL2RA, IL2RB, IL2RG, IL3RA, IL4R, IL5RA, IL6R, IL6ST, IL7R, IL9R, JAK1, JAK2, JAK3, LEPR, LIFR, MPL, OSMR, PRLR, TYK2 [PMID 14734786, 15561601, 18502398].
- Found in complexes with one another: CNTFR, CSF2RA, CSF2RB, CSF3R, CXCR1, CXCR2, EPOR, GHR, IFNAR1, IFNAR2, IFNGR1, IFNGR2, IL10RA, IL10RB, IL12RB1, IL12RB2, IL13RA1, IL13RA2, IL15, IL15RA, IL17RA, IL18R1, IL1R1, IL1R2, IL1RAP, IL2RA, IL2RB, IL2RG, IL3RA, IL4R, IL5RA, IL6R, IL6ST, IL7R, IL9R, JAK1, JAK2, JAK3, LEPR, LIFR, MPL, OSMR, PRLR, TYK2 [PMID 14734786, 15561601].
- Found in complexes with one another: CNTFR, CSF2RA, CSF2RB, CSF3R, CXCR1, CXCR2, EPOR, GHR, IFNAR1, IFNAR2, IFNGR1, IFNGR2, IL10RA, IL10RB, IL12RB1, IL12RB2, IL13RA1, IL13RA2, IL15RA, IL16, IL17RA, IL18R1, IL1R1, IL1R2, IL1RAP, IL2RA, IL2RB, IL2RG, IL3RA, IL4R, IL5RA, IL6R, IL6ST, IL7R, IL9R, JAK1, JAK2, JAK3, LEPR, LIFR, MPL, OSMR, PRLR, TYK2 [PMID 14734786, 15561601].
- Found in complexes with one another: CNTFR, CSF2RA, CSF2RB, CSF3R, CXCR1, CXCR2, EPOR, GHR, IFNAR1, IFNAR2, IFNGR1, IFNGR2, IL10RA, IL10RB, IL12RB1, IL12RB2, IL13RA1, IL13RA2, IL15RA, IL17A, IL17RA, IL18R1, IL1R1, IL1R2, IL1RAP, IL2RA, IL2RB, IL2RG, IL3RA, IL4R, IL5RA, IL6R, IL6ST, IL7R, IL9R, JAK1, JAK2, JAK3, LEPR, LIFR, MPL, OSMR, PRLR, TYK2 [PMID 14734786, 15561601].
- Found in complexes with one another: CNTFR, CSF2RA, CSF2RB, CSF3R, CXCR1, CXCR2, EPOR, GHR, IFNAR1, IFNAR2, IFNGR1, IFNGR2, IL10RA, IL10RB, IL12RB1, IL12RB2, IL13RA1, IL13RA2, IL15RA, IL17RA, IL18, IL18R1, IL1R1, IL1R2, IL1RAP, IL2RA, IL2RB, IL2RG, IL3RA, IL4R, IL5RA, IL6R, IL6ST, IL7R, IL9R, JAK1, JAK2, JAK3, LEPR, LIFR, MPL, OSMR, PRLR, TYK2 [PMID 14734786, 15561601].
- Found in complexes with one another: CNTFR, CSF2RA, CSF2RB, CSF3R, CXCR1, CXCR2, EPOR, GHR, IFNAR1, IFNAR2, IFNGR1, IFNGR2, IL10RA, IL10RB, IL12RB1, IL12RB2, IL13RA1, IL13RA2, IL15RA, IL17RA, IL18R1, IL1A, IL1R1, IL1R2, IL1RAP, IL2RA, IL2RB, IL2RG, IL3RA, IL4R, IL5RA, IL6R, IL6ST, IL7R, IL9R, JAK1, JAK2, JAK3, LEPR, LIFR, MPL, OSMR, PRLR, TYK2 [PMID 12620219, 14734786, 15561601].
- Found in complexes with one another: CNTFR, CSF2RA, CSF2RB, CSF3R, CXCR1, CXCR2, EPOR, GHR, IFNAR1, IFNAR2, IFNGR1, IFNGR2, IL10RA, IL10RB, IL12RB1, IL12RB2, IL13RA1, IL13RA2, IL15RA, IL17RA, IL18R1, IL1B, IL1R1, IL1R2, IL1RAP, IL2RA, IL2RB, IL2RG, IL3RA, IL4R, IL5RA, IL6R, IL6ST, IL7R, IL9R, JAK1, JAK2, JAK3, LEPR, LIFR, MPL, OSMR, PRLR, TYK2 [PMID 12620219, 14734786, 15561601].
- Found in complexes with one another: CNTFR, CSF2RA, CSF2RB, CSF3R, CXCR1, CXCR2, EPOR, GHR, IFNAR1, IFNAR2, IFNGR1, IFNGR2, IL10RA, IL10RB, IL12RB1, IL12RB2, IL13RA1, IL13RA2, IL15RA, IL17RA, IL18R1, IL1R1, IL1R2, IL1RAP, IL2RA, IL2RB, IL2RG, IL3, IL3RA, IL4R, IL5RA, IL6R, IL6ST, IL7R, IL9R, JAK1, JAK2, JAK3, LEPR, LIFR, MPL, OSMR, PRLR, TYK2 [PMID 14564341, 14734786, 15561601].
- Found in complexes with one another: CNTFR, CSF2RA, CSF2RB, CSF3R, CXCR1, CXCR2, EPOR, GHR, IFNAR1, IFNAR2, IFNGR1, IFNGR2, IL10RA, IL10RB, IL12RB1, IL12RB2, IL13RA1, IL13RA2, IL15RA, IL17RA, IL18R1, IL1R1, IL1R2, IL1RAP, IL2RA, IL2RB, IL2RG, IL3RA, IL4, IL4R, IL5RA, IL6R, IL6ST, IL7R, IL9R, JAK1, JAK2, JAK3, LEPR, LIFR, MPL, OSMR, PRLR, TYK2 [PMID 8266078, 14734786, 15464449, 15561601, 18502398].
- Found in complexes with one another: CNTFR, CSF2RA, CSF2RB, CSF3R, CXCR1, CXCR2, EPOR, GHR, IFNAR1, IFNAR2, IFNGR1, IFNGR2, IL10RA, IL10RB, IL12RB1, IL12RB2, IL13RA1, IL13RA2, IL15RA, IL17RA, IL18R1, IL1R1, IL1R2, IL1RAP, IL2RA, IL2RB, IL2RG, IL3RA, IL4R, IL5, IL5RA, IL6R, IL6ST, IL7R, IL9R, JAK1, JAK2, JAK3, LEPR, LIFR, MPL, OSMR, PRLR, TYK2 [PMID 14564341, 14734786, 15561601].
- Found in complexes with one another: CNTFR, CSF2RA, CSF2RB, CSF3R, CXCR1, CXCR2, EPOR, GHR, IFNAR1, IFNAR2, IFNGR1, IFNGR2, IL10RA, IL10RB, IL12RB1, IL12RB2, IL13RA1, IL13RA2, IL15RA, IL17RA, IL18R1, IL1R1, IL1R2, IL1RAP, IL2RA, IL2RB, IL2RG, IL3RA, IL4R, IL5RA, IL6, IL6R, IL6ST, IL7R, IL9R, JAK1, JAK2, JAK3, LEPR, LIFR, MPL, OSMR, PRLR, TYK2 [PMID 12773095, 14734786, 15561601].
- Found in complexes with one another: CNTFR, CSF2RA, CSF2RB, CSF3R, CXCR1, CXCR2, EPOR, GHR, IFNAR1, IFNAR2, IFNGR1, IFNGR2, IL10RA, IL10RB, IL12RB1, IL12RB2, IL13RA1, IL13RA2, IL15RA, IL17RA, IL18R1, IL1R1, IL1R2, IL1RAP, IL2RA, IL2RB, IL2RG, IL3RA, IL4R, IL5RA, IL6R, IL6ST, IL7, IL7R, IL9R, JAK1, JAK2, JAK3, LEPR, LIFR, MPL, OSMR, PRLR, TYK2 [PMID 14734786, 15561601, 15996891].
- Found in complexes with one another: CNTFR, CSF2RA, CSF2RB, CSF3R, CXCR1, CXCR2, EPOR, GHR, IFNAR1, IFNAR2, IFNGR1, IFNGR2, IL10RA, IL10RB, IL12RB1, IL12RB2, IL13RA1, IL13RA2, IL15RA, IL17RA, IL18R1, IL1R1, IL1R2, IL1RAP, IL2RA, IL2RB, IL2RG, IL3RA, IL4R, IL5RA, IL6R, IL6ST, IL7R, IL9, IL9R, JAK1, JAK2, JAK3, LEPR, LIFR, MPL, OSMR, PRLR, TYK2 [PMID 14734786, 15561601].
- Found in complexes with one another: CNTFR, CSF2RA, CSF2RB, CSF3R, CXCR1, CXCR2, EPOR, GHR, IFNAR1, IFNAR2, IFNGR1, IFNGR2, IL10RA, IL10RB, IL12RB1, IL12RB2, IL13RA1, IL13RA2, IL15RA, IL17RA, IL18R1, IL1R1, IL1R2, IL1RAP, IL2RA, IL2RB, IL2RG, IL3RA, IL4R, IL5RA, IL6R, IL6ST, IL7R, IL9R, JAK1, JAK2, JAK3, KITLG, LEPR, LIFR, MPL, OSMR, PRLR, TYK2 [PMID 14734786, 15561601].
- Found in complexes with one another: CNTFR, CSF2RA, CSF2RB, CSF3R, CXCR1, CXCR2, EPOR, GHR, IFNAR1, IFNAR2, IFNGR1, IFNGR2, IL10RA, IL10RB, IL12RB1, IL12RB2, IL13RA1, IL13RA2, IL15RA, IL17RA, IL18R1, IL1R1, IL1R2, IL1RAP, IL2RA, IL2RB, IL2RG, IL3RA, IL4R, IL5RA, IL6R, IL6ST, IL7R, IL9R, JAK1, JAK2, JAK3, LEPR, LIF, LIFR, MPL, OSMR, PRLR, TYK2 [PMID 8385113, 10857556, 14734786, 15561601].
- Found in complexes with one another: CNTFR, CSF2RA, CSF2RB, CSF3R, CXCR1, CXCR2, EPOR, GHR, IFNAR1, IFNAR2, IFNGR1, IFNGR2, IL10RA, IL10RB, IL12RB1, IL12RB2, IL13RA1, IL13RA2, IL15RA, IL17RA, IL18R1, IL1R1, IL1R2, IL1RAP, IL2RA, IL2RB, IL2RG, IL3RA, IL4R, IL5RA, IL6R, IL6ST, IL7R, IL9R, JAK1, JAK2, JAK3, LEPR, LIFR, LTA, MPL, OSMR, PRLR, TYK2 [PMID 14734786, 15561601].
- Found in complexes with one another: CNTFR, CSF2RA, CSF2RB, CSF3R, CXCR1, CXCR2, EPOR, GHR, IFNAR1, IFNAR2, IFNGR1, IFNGR2, IL10RA, IL10RB, IL12RB1, IL12RB2, IL13RA1, IL13RA2, IL15RA, IL17RA, IL18R1, IL1R1, IL1R2, IL1RAP, IL2RA, IL2RB, IL2RG, IL3RA, IL4R, IL5RA, IL6R, IL6ST, IL7R, IL9R, JAK1, JAK2, JAK3, LEPR, LIFR, MPL, OSMR, PRLR, THPO, TYK2 [PMID 14734786, 15561601, 16322778].
- Found in complexes with one another: CNTFR, CSF2RA, CSF2RB, CSF3R, CXCR1, CXCR2, EPOR, GHR, IFNAR1, IFNAR2, IFNGR1, IFNGR2, IL10RA, IL10RB, IL12RB1, IL12RB2, IL13RA1, IL13RA2, IL15RA, IL17RA, IL18R1, IL1R1, IL1R2, IL1RAP, IL2RA, IL2RB, IL2RG, IL3RA, IL4R, IL5RA, IL6R, IL6ST, IL7R, IL9R, JAK1, JAK2, JAK3, LEPR, LIFR, MPL, OSMR, PRLR, TNF, TYK2 [PMID 14734786, 15561601].
- Found in complexes with one another: CNTFR, CSF2RA, CSF2RB, CSF3R, CXCR1, CXCR2, EPOR, GHR, IFNAR1, IFNAR2, IFNGR1, IFNGR2, IL10RA, IL10RB, IL12RB1, IL12RB2, IL13RA1, IL13RA2, IL15RA, IL17RA, IL18R1, IL1R1, IL1R2, IL1RAP, IL2RA, IL2RB, IL2RG, IL3RA, IL4R, IL5RA, IL6R, IL6ST, IL7R, IL9R, JAK1, JAK2, JAK3, LEPR, LIFR, MPL, OSMR, PRLR, TNFSF10, TYK2 [PMID 14734786, 15561601].
- Found in complexes with one another: CNTFR, CSF2RA, CSF2RB, CSF3R, CXCR1, CXCR2, EPOR, GHR, IFNAR1, IFNAR2, IFNGR1, IFNGR2, IL10RA, IL10RB, IL12RB1, IL12RB2, IL13RA1, IL13RA2, IL15RA, IL17RA, IL18R1, IL1R1, IL1R2, IL1RAP, IL2RA, IL2RB, IL2RG, IL3RA, IL4R, IL5RA, IL6R, IL6ST, IL7R, IL9R, JAK1, JAK2, JAK3, LEPR, LIFR, MPL, OSMR, PRLR, TXLNA, TYK2 [PMID 14734786, 15561601].
- Found in complexes with one another: CNTFR, CSF2RA, CSF2RB, CSF3R, CXCR1, CXCR2, EPOR, GHR, GRB2, IFNAR1, IFNAR2, IFNGR1, IFNGR2, IL10RA, IL10RB, IL12RB1, IL12RB2, IL13RA1, IL13RA2, IL15RA, IL17RA, IL18R1, IL1R1, IL1R2, IL1RAP, IL2RA, IL2RB, IL2RG, IL3RA, IL4R, IL5RA, IL6R, IL6ST, IL7R, IL9R, LEPR, LIFR, MPL, OSMR, PRLR [PMID 15541651].

Genes (97): CD40LG, CNTFR, CSF2, CSF2RA, CSF2RB, CSF3, CSF3R, CXCL8, CXCR1, CXCR2, EPO, EPOR, FASLG, GHR, GRB2, IFNA1, IFNA10, IFNA13, IFNA14, IFNA16, IFNA17, IFNA2, IFNA21, IFNA4, IFNA5, IFNA6, IFNA7, IFNA8, IFNAR1, IFNAR2, IFNB1, IFNG, IFNGR1, IFNGR2, IFNW1, IL10, IL10RA, IL10RB, IL11, IL12A, IL12B, IL12RB1, IL12RB2, IL13, IL13RA1, IL13RA2, IL15, IL15RA, IL16, IL17A, IL17RA, IL18, IL18R1, IL1A, IL1B, IL1R1, IL1R2, IL1RAP, IL2RA, IL2RB, IL2RG, IL3, IL3RA, IL4, IL4R, IL5, IL5RA, IL6, IL6R, IL6ST, IL7, IL7R, IL9, IL9R, JAK1, JAK2, JAK3, KITLG, LEPR, LIF, LIFR, LTA, MPL, OSMR, PRLR, STAT1, STAT2, STAT3, STAT4, STAT5A, STAT5B, STAT6, THPO, TNF, TNFSF10, TXLNA, TYK2

Pathway: JAK-STAT pathway and regulation pathway ( JAK-STAT pathway and regulation pathway Diagram )